Relations of Homo sapiens POC1B in Comparative Toxicogenomics Database, through Pathway Commons
Gene-to-gene relations here were derived automatically, often by joining two papers through a shared chemical. They need not mean that one gene acts on the other.

POC1B is affected by 17alpha-ethynylestradiol [PMID 26865667]; 2,3,7,8-tetrachlorodibenzodioxine [PMID 17101203]; CGP 52608 [PMID 28238834]; N(alpha)-methyl-L-tryptophan [PMID 31054353]; aflatoxin B1 [PMID 27153756]; aristolochic acid A [PMID 33212167]; bortezomib [PMID 20977926]; copper(II) sulfate [PMID 19549813]; cyclosporin A [PMID 25562108]; genistein [PMID 26865667]; methyl methanesulfonate [PMID 23649840]; silicon dioxide [PMID 25895662]; sunitinib [PMID 31533062]; torcetrapib [PMID 23228038]; valproic acid [PMID 25979313, 29154799].
POC1B is in a complex with RORA.